MNXR186810: reaction in the MetaNetX namespace

Reaction: an (8Z,11Z,14Z,17Z)-eicosatetraenoyl-containing glycerolipid + 2 FERROCYTOCHROME-B5 + O2 = a (5Z,8Z,11Z,14Z,17Z)-eicosapentaenoyl-containing glycerolipid + 2 FERRICYTOCHROME-B5 + 2 H2O
Not balanced or not checked.

The same reaction in each source database:
- ModelSEED rxn46327: O2 + 2 H+ + 2 FERROCYTOCHROME-B5 + CPD-17281 = 2 H2O + 2 FERRICYTOCHROME-B5 + CPD-17282
